sucrose 6(F)-phosphate + H2O = beta-D-fructose + beta-D-glucose 6-phosphate
Rhea reaction RHEA:33791

Left side:
- sucrose 6(F)-phosphate [sucrose 6F-phosphate(2−)]: CHEBI:57723; formula C12H21O14P, charge -2; SMILES O=P([O-])([O-])OC[C@H]1O[C@@](CO)(O[C@H]2O[C@H](CO)[C@@H](O)[C@H](O)[C@H]2O)[C@@H](O)[C@@H]1O
- H2O [water]: CHEBI:15377; formula H2O, charge 0; SMILES O
Right side:
- beta-D-fructose [β-D-fructofuranose]: CHEBI:28645; formula C6H12O6, charge 0; SMILES OC[C@H]1O[C@](O)(CO)[C@@H](O)[C@@H]1O
- beta-D-glucose 6-phosphate [β-D-glucose 6-phosphate(2−)]: CHEBI:58247; formula C6H11O9P, charge -2; SMILES O=P([O-])([O-])OC[C@H]1O[C@@H](O)[C@H](O)[C@@H](O)[C@@H]1O
Reaction SMILES (left to right): O=P([O-])([O-])OC[C@H]1O[C@@](CO)(O[C@H]2O[C@H](CO)[C@@H](O)[C@H](O)[C@H]2O)[C@@H](O)[C@@H]1O.[H]O[H]>>OC[C@H]1O[C@](O)(CO)[C@@H](O)[C@@H]1O.O=P([O-])([O-])OC[C@H]1O[C@@H](O)[C@H](O)[C@@H](O)[C@@H]1O
Status: approved, chemically balanced.
Cross-references: MetaCyc 3.2.1.26-RXN
